Crosstalk between the PI3K-Akt-mTOR pathway and the Hippo-Yap pathway via SIK2
Salt-Inducible Kinase 2: An Oncogenic Signal Transmitter and Potential Target for Cancer Therapy. Fangyu Chen, et al. Front Oncol. 2019;9:18. PMC6349817, F2

Possible Homo sapiens genes, matched automatically to the figure's text: SIK2, IGF2, AMOTL2
